MNXR112571: tetrachlorocatechol:oxygen 1,2-oxidoreductase

Reaction: tetrachloro-cis,cis-muconic acid (MNXM12995) = O2 (MNXM735438) + tetrachlorocatechol (MNXM9138)
Mass and charge balanced.
Compounds:
- tetrachloro-cis,cis-muconic acid (MNXM12995; chebi:26887), C6H2Cl4O4, charge 0, SMILES O=C(O)/C(Cl)=C(Cl)\C(Cl)=C(\Cl)C(=O)O
- O2 (MNXM735438; chebi:15379), O2, charge 0, SMILES O=O
- tetrachlorocatechol (MNXM9138; chebi:26889), C6H2Cl4O2, charge 0, SMILES OC1=C(Cl)C(Cl)=C(Cl)C(Cl)=C1O
EC numbers: 1.13.11.1 (catechol 1,2-dioxygenase)

The same reaction in each source database:
- KEGG R09134 (tetrachlorocatechol:oxygen 1,2-oxidoreductase): Tetrachlorocatechol + Oxygen <=> Tetrachloro-cis,cis-muconate
- ModelSEED rxn15996 (tetrachlorocatechol:oxygen 1,2-oxidoreductase; R09134): O2 + Tetrachlorocatechol = H+ + Tetrachloro-cis,cis-muconate
